Olfr1120 (MGI:MGI:3030954)
GO-CAM causal activity model. Organism: Mus musculus.

Annotated activities:
- Or12e8 acts causally upstream of or within sensory perception of smell [sequence alignment: PMID 14611657]
- Or12e8 acts causally upstream of or within G protein-coupled receptor signaling pathway [sequence alignment: PMID 14611657]
- Or12e8 has olfactory receptor activity [sequence alignment: PMID 14611657]
Other statements:
- Or12e8 (located in membrane) [sequence alignment: PMID 14611657]